The Lysosomal Cl−/H+ Antiporter ClC-7 in Osteopetrosis and Neurodegeneration
The Role of the Lysosomal Cl−/H+ Antiporter ClC-7 in Osteopetrosis and Neurodegeneration. Giovanni Zifarelli. Cells. 2022 Feb;11(3):366. PMC8833911, F2

Simplified model of the transport cycle of CLC transporters based on the work of Leisle et al. []. Cl− ions at the external and central binding sites are represented as blue circles, H+ are represented as red circles, the anion permeation pathway is shown in pale blue, the H+ permeation pathway in green. The gating and proton glutamates and the phenyalanine residues are explicitly indicated in the figure. (a) The gating glutamate is oriented towards the extracellular space and its side chain protonated. Cl− ions are present at both the external and central binding site. (b) The protonated gating glutamate rotates towards the interior of the protein along a pathway defined by two phenylalanine residues. (c) The protonated gating glutamate continues its movement towards the central binding site displacing a Cl− ion towards the extracellular space. (d) The H+ dissociates from the side chain of the gating glutamate. (e) The H+ binds the proton glutamate and the side chain of the gating glutamate moves upwards to occupy the external anion binding site displacing a second Cl− ion. Not explicitly indicated is an intermediate state following proton release to the cytosolic side in which Cl− ions from the internal side have access to the permeation pathway.
